Pathway: oxidative phosphorylation
Organism: Pantodon buchholzi (Freshwater butterflyfish)

Class: Energy metabolism

Member: Cytochrome c oxidase subunit 1, gene mt-co1, UniProt P29649, EC 7.1.1.9
  4 Fe(II)-[cytochrome c] + O2 + 8 H(+)(in) => 4 Fe(III)-[cytochrome c] + 2 H2O + 4 H(+)(out) [RHEA:11436]
  Cofactors: heme, Cu cation
  Location: Mitochondrion inner membrane; Multi-pass membrane protein
  Evidence for the pathway: by similarity
